GPD1L (Homo sapiens): relations recorded in Comparative Toxicogenomics Database
This database curates links between chemicals and genes. Its gene-to-gene pairs are inferred by rule, often only because both genes are linked to the same chemical, so the cited papers may not show a direct effect.

GPD1L has its expression controlled by INS [PMID 28628672]; NOG [PMID 27188386]; TGFB1 [PMID 30165855].
GPD1L is affected by 17beta-estradiol [PMID 17404688, 20660070, 30165855]; 3-isobutyl-1-methyl-7H-xanthine [PMID 28628672]; 4-\{[(5,5,8,8-tetramethyl-5,6,7,8-tetrahydronaphthalen-2-yl)carbonyl]amino\}benzoic acid [PMID 16982809]; Arsenic [PMID 32525701]; Bisphenol B [PMID 34186270]; N(alpha)-methyl-L-tryptophan [PMID 31054353]; Rosiglitazone [PMID 16982809]; acrylamide [PMID 32763439]; aflatoxin B1 [PMID 27153756]; all-trans-retinoic acid [PMID 33167477]; benzo[a]pyrene [PMID 20106945]; bisphenol A [PMID 28628672, 34186270]; bisphenol F [PMID 28628672, 34186270]; cisplatin [PMID 27392435]; copper(II) sulfate [PMID 19549813]; crocidolite asbestos [PMID 25351596, 29279043]; cyclosporin A [PMID 25562108, 27989131]; dexamethasone [PMID 25047013, 28628672]; dorsomorphin [PMID 27188386]; doxorubicin [PMID 29803840]; entinostat [PMID 26272509, 27188386]; indometacin [PMID 28628672]; isobutanol [PMID 29432896]; ivermectin [PMID 32959892]; panobinostat [PMID 26272509, 27188386].
GPD1L is affected by phenylmercury acetate [PMID 26272509, 27188386]; progesterone [PMID 17404688, 20660070]; quercetin [PMID 21632981]; silicon dioxide [PMID 23221170, 25351596]; trichostatin A [PMID 24935251, 26272509, 27188386]; valproic acid [PMID 23179753, 24383497, 24935251, 25979313, 26272509, 27188386 and 2 more]; vorinostat [PMID 26272509, 27188386].